MNXR199653: reaction in the MetaNetX namespace

Reaction: leinamycin biosynthesis intermediate 4 (MNXM1562953) + H2O (WATER) = leinamycin biosynthesis intermediate 5 (MNXM1562954) + pyruvate (MNXM23) + NH4(+) (MNXM729302)
Mass and charge balanced.
EC numbers: 4.4.1

The same reaction in each source database:
- MetaCyc RXN-22927: leinamycin biosynthesis intermediate 4 + H2O => leinamycin biosynthesis intermediate 5 + pyruvate + ammonium
